Transcription factor: GATA6 (GATA binding protein 6)
Organism: Homo sapiens
Source: CollecTRI
Content: signed transcription factor to target gene interactions collected from curated and text-mined resources

Activated targets (22):
- CLDN11 (claudin 11): Pavlidis2021; PMID 17226765
- WNT6 (Wnt family member 6): ExTRI, NTNU curated; PMID 22607194
- DAB2 (DAB adaptor protein 2): ExTRI, GEREDB, TRRUST; PMID 10779506, 16024609
- GATA4 (GATA binding protein 4): ExTRI, GEREDB; PMID 10067876, 14666170, 14715527, 14988427, 21878320
- CYP11A1 (cytochrome P450 family 11 subfamily A member 1): ExTRI, GEREDB, SIGNOR, TRRUST; PMID 15284005
- ABCA3 (ATP binding cassette subfamily A member 3): TFactS; PMID 17890326
- PPP1R14A (protein phosphatase 1 regulatory inhibitor subunit 14A): ExTRI, NTNU curated; PMID 23275439, 25031021
- NKX2-5 (NK2 homeobox 5): GEREDB; PMID 16137232
- MUC5B (mucin 5B, oligomeric mucus/gel-forming): ExTRI, NTNU curated; PMID 21126317
- SULT2A1 (sulfotransferase family 2A member 1): ExTRI, TRRUST; PMID 15388788, 19497978
- WNT7B (Wnt family member 7B): ExTRI, Pavlidis2021; PMID 11914369
- SEMA3C (semaphorin 3C): ExTRI, SIGNOR; PMID 16557299, 19666519
- PLXNA2 (plexin A2): SIGNOR; PMID 19666519
- HSD3B2 (hydroxy-delta-5-steroid dehydrogenase, 3 beta- and steroid delta-isomerase 2): GEREDB; PMID 15928316
- NKX2-1 (NK2 homeobox 1): GEREDB; PMID 11733512, 9915795
- PDGFRA (platelet derived growth factor receptor alpha): ExTRI, GEREDB; PMID 20826533
- CYP17A1 (cytochrome P450 family 17 subfamily A member 1): DoRothEA-A, ExTRI, GEREDB, SIGNOR, TRRUST; PMID 14988427, 15284005, 18832096, 19007851, 19497978
- TFF3 (trefoil factor 3): ExTRI, NTNU curated; PMID 10684977
- LCT (lactase): TFactS
- HNF4A (hepatocyte nuclear factor 4 alpha): ExTRI, GEREDB, TFactS; PMID 11585914, 9832509
- MAFK (MAF bZIP transcription factor K): TFactS
- VEGFA (vascular endothelial growth factor A): GEREDB; PMID 17463088, 19501129

Repressed targets (6):
- ALOX15 (arachidonate 15-lipoxygenase): GEREDB; PMID 11861401
- CAV1 (caveolin 1): ExTRI, TRRUST; PMID 21514437
- HDC (histidine decarboxylase): ExTRI, GEREDB, TFactS; PMID 18547288, 9136834
- MYLK (myosin light chain kinase): ExTRI, NTNU curated, Pavlidis2021; PMID 15550397, 16407417
- TGFB1 (transforming growth factor beta 1): ExTRI, NTNU curated; PMID 21127043
- TNC (tenascin C): ExTRI, NTNU curated; PMID 18177748

Targets with no sign in the literature, counted as activated by default (59):
- ABCG8 (ATP binding cassette subfamily G member 8): ExTRI; PMID 17403900
- ACTA2 (actin alpha 2, smooth muscle): ExTRI; PMID 17626241
- ACTG2 (actin gamma 2, smooth muscle): ExTRI; PMID 17626241
- APC (APC regulator of Wnt signaling pathway): ExTRI; PMID 22986531
- APOA1 (apolipoprotein A1): DoRothEA-A, HTRI, TRRUST; PMID 14659877
- AQP5 (aquaporin 5): ExTRI; PMID 18768929
- BMP2 (bone morphogenetic protein 2): ExTRI; PMID 22855527
- BMP4 (bone morphogenetic protein 4): ExTRI; PMID 17068183
- CALR (calreticulin): ExTRI; PMID 18303859, 18765291
- CDH1 (cadherin 1): GEREDB; PMID 19597127
- CDX2 (caudal type homeobox 2): ExTRI, GEREDB, NTNU curated; PMID 18655789, 22986531
- CLMP (CXADR like cell adhesion molecule): ExTRI; PMID 17620326
- CX3CL1 (C-X3-C motif chemokine ligand 1): ExTRI, NTNU curated; PMID 23583651
- CYB5A (cytochrome b5 type A): ExTRI, NTNU curated; PMID 15831526
- DKK1 (dickkopf Wnt signaling pathway inhibitor 1): ExTRI, TRRUST; PMID 17068183, 21811562
- DPPA4 (developmental pluripotency associated 4): ExTRI; PMID 17068183
- DUSP16 (dual specificity phosphatase 16): ExTRI; PMID 22182512
- FABP1 (fatty acid binding protein 1): ExTRI; PMID 14715527, 16603485
- FASLG (Fas ligand): ExTRI; PMID 19628789, 23806367
- FGF5 (fibroblast growth factor 5): ExTRI; PMID 24265312
- FZD2 (frizzled class receptor 2): ExTRI, NTNU curated; PMID 24661562
- GATA6 (GATA binding protein 6): ExTRI; PMID 18454176, 21514437
- GLB1 (galactosidase beta 1): ExTRI; PMID 9486185
- HCN4 (hyperpolarization activated cyclic nucleotide gated potassium channel 4): ExTRI; PMID 23284745
- HLA-E (major histocompatibility complex, class I, E): ExTRI; PMID 16293227
- INHA (inhibin subunit alpha): ExTRI; PMID 12533404
- KRAS (KRas proto-oncogene, GTPase): ExTRI; PMID 16271038
- LAMA1 (laminin subunit alpha 1): ExTRI; PMID 15456727
- LEFTY2 (left-right determination factor 2): ExTRI; PMID 17068183
- LMCD1 (LIM and cysteine rich domains 1): ExTRI; PMID 16199866
- MAPK1 (mitogen-activated protein kinase 1): ExTRI; PMID 18454176
- MAPK8 (mitogen-activated protein kinase 8): ExTRI; PMID 22182512
- MECOM (MDS1 and EVI1 complex locus): ExTRI; PMID 18765291
- MED1 (mediator complex subunit 1): ExTRI; PMID 19497978
- MYH11 (myosin heavy chain 11): ExTRI; PMID 10851229, 15550397
- MYH6 (myosin heavy chain 6): ExTRI; PMID 23284745
- MYOCD (myocardin): ExTRI; PMID 15550397
- NANOG (Nanog homeobox): GEREDB; PMID 16923129
- NLK (nemo like kinase): ExTRI; PMID 19585654
- NOS3 (nitric oxide synthase 3): ExTRI; PMID 23583651
- NOX1 (NADPH oxidase 1): ExTRI; PMID 18454176
- NPPA (natriuretic peptide A): ExTRI; PMID 10330176
- PLAU (plasminogen activator, urokinase): ExTRI, GEREDB, NTNU curated, TRRUST; PMID 15231498, 21076612
- ROCK1 (Rho associated coiled-coil containing protein kinase 1): ExTRI; PMID 15456727
- RPSA (ribosomal protein SA): ExTRI; PMID 23313142
- SERPINE1 (serpin family E member 1): ExTRI, NTNU curated; PMID 23583651
- SFTPC (surfactant protein C): ExTRI; PMID 11733512
- SHH (sonic hedgehog signaling molecule): ExTRI; PMID 24415953
- SLC2A4 (solute carrier family 2 member 4): ExTRI, NTNU curated; PMID 22100307
- STAR (steroidogenic acute regulatory protein): ExTRI; PMID 18653717
- TAGLN (transgelin): ExTRI, NTNU curated; PMID 15550397
- TFF1 (trefoil factor 1): ExTRI; PMID 10684977
- TFF2 (trefoil factor 2): ExTRI; PMID 10684977
- THY1 (Thy-1 cell surface antigen): ExTRI; PMID 17068183
- TNF (tumor necrosis factor): ExTRI; PMID 11397697
- TTF1 (transcription termination factor 1): ExTRI; PMID 9915795
- VCAM1 (vascular cell adhesion molecule 1): ExTRI, GEREDB; PMID 11397697, 19627149, 20864106, 22182512
- VWF (von Willebrand factor): ExTRI, NTNU curated, TRRUST; PMID 12511565
- WNT2 (Wnt family member 2): ExTRI; PMID 16621466
